References for The Polymer and Dentrimer Transmembrane Ion Nanopore (PAD-INP) Family (TC 1.D.325)

Ren, M., F. Qin, Y. Liu, D. Liu, R.P. Lopes, D. Astruc, and L. Liang. (2025). Single-molecule resolution of the conformation of polymers and dendrimers with solid-state nanopores. Talanta 286: 127544.